Organism: Homo sapiens

Subunits
Complexin-1 (CPLX1, UniProt O14810). Positively regulates a late step in synaptic vesicle exocytosis. Organizes the SNAREs into a cross-linked zigzag topology that, when interposed between the vesicle and plasma membranes, is incompatible with fusion, thereby preventing SNAREs from releasing neurotransmitters until an action potential arrives at the synapse. Also involved in glucose-induced secretion of insulin by pancreatic beta-cells (By similarity).
Complexin-3 (CPLX3, UniProt Q8WVH0). Positively regulates a late step in synaptic vesicle exocytosis.
Complexin-4 (CPLX4, UniProt Q7Z7G2). Positively regulates a late step in synaptic vesicle exocytosis.
Synaptosomal-associated protein 25 (SNAP25, UniProt P60880). t-SNARE involved in the molecular regulation of neurotransmitter release. May play an important role in the synaptic function of specific neuronal systems. Associates with proteins involved in vesicle docking and membrane fusion. Regulates plasma membrane recycling through its interaction with CENPF
Syntaxin-1A (STX1A, UniProt Q16623). Potentially involved in docking of synaptic vesicles at presynaptic active zones. May play a critical role in neurotransmitter exocytosis. May mediate Ca(2+)-regulation of exocytosis acrosomal reaction in sperm.
Syntaxin-3 (STX3, UniProt Q13277). Potentially involved in docking of synaptic vesicles at presynaptic active zones.
Vesicle-associated membrane protein 2 (VAMP2, UniProt P63027). Involved in the targeting and/or fusion of transport vesicles to their target membrane.

Enzyme or complex: SNARE complex (VAMP2, SNAP25, STX1a, STX3, CPLX1, CPLX3, CPLX4)